Target: GALNT7
Organism: Homo sapiens
Identifier: Q86SF2
Protein name: N-acetylgalactosaminyltransferase 7

Regulation collected from pathway and interaction resources:
- AR (Androgen receptor) regulates transcription of GALNT7 [HTRIdb; PMID 20610535]
- FOXP3 (Forkhead box protein P3) regulates transcription of GALNT7 [HTRIdb; PMID 20554955]
- hsa-miR-17-3p;hsa-miR-17* targets the mRNA of GALNT7 [miRTarBase; PMID 23418359]
- hsa-miR-214 targets the mRNA of GALNT7 [miRTarBase; PMID 22399294]
- hsa-miR-34a targets the mRNA of GALNT7 [miRTarBase; PMID 24482044]
- hsa-miR-34b-3p targets the mRNA of GALNT7 [miRTarBase; PMID 24482044]
- hsa-miR-34c-5p targets the mRNA of GALNT7 [miRTarBase; PMID 24482044]
- hsa-miR-378a-3p targets the mRNA of GALNT7 [miRTarBase; PMID 19844573]

Intercellular roles and location: intracellular, transmembrane, transmembrane predicted